The Homer1 (Homer1) Family of Excitation-Contraction Coupling Proteins (TC 8.A.29)

Transporter Classification Database family. Class 8: Accessory Factors Involved in Transport; subclass 8.A: Auxiliary transport proteins.

The Homer family of scaffolding proteins consists of three members, Homer1, Homer2, and Homer3, and several splice variants. The Homers are typified by an N-terminal Ena/VASP homology 1 (EVH) domain and C-terminal coiled coil and leucine zipper domains. The latter (residues 170-330) are similar in sequence to two repeats in the LetM1 protein (TC# 8.A.20.1.1). The EVH domain is a protein-protein binding module that recognizes the proline-rich motifs PPXXF, PPXF, and LPSSP , whereas the coiled coil domain and leucine zippers serve to multimerize the Homers into scaffolds that assemble signaling proteins into complexes. The Homer1 gene is unique in that it codes for the short Homer1a (H1a) and a long Homer1b/c (H1b/c). H1a lacks the coiled coil domain and leucine zipper, and it antagonizes the functions of the multimerizing Homers by dissociating the complexes formed by them.

Many Ca2+ signaling proteins express Homer binding sequences, including G protein-coupled receptors, plasma membrane Ca2+ ATPase pumps, IP3 receptors, canonical transient receptor potential (TRPC) channels, and notably, the ryanodine receptors (RyRs) and the α1C subunit of Cav1.2 and α1D subunit of Cav1.3 L-type Ca2+ channels. The Homers recruit the Ca2+ signaling proteins to the plasma membrane and cellular microdomains, such as dendritic spines, but are not essential for assembly or retention of the complexes, because deletion of the Homers does not affect localization of the complexes. On the other hand, the Homers modulate the efficiency and intensity of Ca2+ signaling by negatively regulating the activity of proteins within the Ca2+ signaling complex (Huang et al, 2007).

Another important function of Homer1 is the mediation of the conformational coupling between IP3Rs and TRPC channels. Thus, Homer1 binds TRPC channels and the IP3Rs to allow the gating of TRPC channels by IP3Rs. This form of coupling is reminiscent of excitation-contraction (E-C) coupling in muscle, which is mediated by the sarcolemmal voltage-activated L-type Ca2+ channels and the RyRs Ca2+ release channels in the sarcoplasmic reticulum. Homer1 may play a role in E-C coupling. Homer 1 functions as an important scaffold for TRP channels and regulates mechanotransduction in skeletal muscle (Stiber et al., 2008).

Excitation-contraction (E-C) coupling and Ca2+-induced Ca2+ release in smooth and cardiac muscles is mediated by the L-type Ca2+ channel isoform Cav1.2 and the ryanodine receptor isoform RyR2. Although physical coupling between Cav1.1 and RyR1 in skeletal muscle is well established, it is generally assumed that Cav1.2 and RyR2 do not directly communicate either passively or dynamically during E-C coupling. Homer1 mediates dynamic interaction between Cav1.2 and RyR2. H1a and H1b/c reciprocally modulates a dynamic interaction between Cav1.2 and RyR2 to regulate the intensity of Ca2+-induced Ca2+ release and its dependence on membrane depolarization. A 'two-state' model of E-C coupling by Cav1.2 and RyR2 suggests that in one state, Cav1.2 couples to RyR2 by H1b/c, which results in reduced responsiveness to membrane depolarization and in the other state, H1a uncouples Cav1.2 and RyR2 to enhance responsiveness to membrane depolarization (Huang et al., 2007).